MNXR131038: undecaprenol kinase

Reaction: Dolichol phosphate, human uterine homolog (MNXM1107956) + H(+) (MNXM1) + ADP (MNXM40333) = ATP (MNXM3) + Dolichol (MNXM737449)
Mass and charge balanced.
Compounds:
- Dolichol phosphate, human uterine homolog (MNXM1107956; biggM:dolp_U), C25H43O4P, charge -2, SMILES CC(C)=CCC/C(C)=C/CC/C(C)=C/CC/C(C)=C\CCC(C)CCOP(=O)([O-])[O-]
- H(+) (MNXM1; mnx:PROTON), H, charge 1, SMILES [H+]
- ADP (MNXM40333; chebi:456216), C10H12N5O10P2, charge -3, SMILES NC1=NC=NC2=C1N=CN2[C@@H]1O[C@H](COP(=O)([O-])OP(=O)([O-])[O-])[C@@H](O)[C@H]1O
- ATP (MNXM3; chebi:30616), C10H12N5O13P3, charge -4, SMILES NC1=NC=NC2=C1N=CN2[C@@H]1O[C@H](COP(=O)([O-])OP(=O)([O-])OP(=O)([O-])[O-])[C@@H](O)[C@H]1O
- Dolichol (MNXM737449; sabiorkM:2034), C25H44O, charge 0, SMILES CC(C)=CCC/C(C)=C/CC/C(C)=C/CC/C(C)=C\CCC(C)CCO
EC numbers: 2.7.1.66 (undecaprenol kinase)

The same reaction in each source database:
- SABIO-RK 12052: ATP + Dolichol = ADP + Dolichyl phosphate
